Pathway: UMP biosynthesis via salvage pathway
Organism: Polaromonas naphthalenivorans (strain CJ2)

Class: Pyrimidine metabolism

Sub-pathway: UMP from uracil
Step 1 of 1: Uracil phosphoribosyltransferase, gene upp (Pnap_1726), UniProt A1VN11, EC 2.4.2.9
  UMP + diphosphate = 5-phospho-alpha-D-ribose 1-diphosphate + uracil [RHEA:13017]
  Cofactors: Mg(2+)
  Regulation: Allosterically activated by GTP.
  Function: Catalyzes the conversion of uracil and 5-phospho-alpha-D-ribose 1-diphosphate (PRPP) to UMP and diphosphate.
  Evidence for the pathway: by sequence model
